Transport systems of one family in the Transporter Classification Database ().

Encapsulin of 259 aas and probably no TMSs, but 4 evenly spaced short regions of moderate hydrophobicity. The protein has been described by Sutter et al. 2008Williams et al. 2018 redesigned the pore-forming loop region in encapsulin from Thermotoga maritima, and successfully enlarged the pore diameter up to an estimated 11 Å and increased mass transport rates by 7-fold. A 2.87 Å resolution cryo-EM structure has been determined (Xiong et al. 2020). It has the viral capsid protein-HK97-fold.
  Example: Encapsulin of Thermotoga maritima
  Proteins: WP_244261697.1 - family 1 encapsulin nanocompartment shell protein - Thermotoga maritima; enc (Q9WZP2) - Type 1 encapsulin shell protein - Thermotoga maritima (strain ATCC 43589 / DSM 3109 / JCM 10099 / NBRC 100826 / MSB8) - Encapsulin nanocompartment

Encapsulin shell protein, Enc or Cfp29, of 265 aas.
  Example: Enc of Mycobacterium tuberculosis
  Protein: enc (I6WZG6) - Type 1 encapsulin shell protein - Mycobacterium tuberculosis (strain ATCC 25618 / H37Rv) - 1 TMS - Encapsulin nanocompartment

The encapsulin shell protein of 280 aas with four equidistant peaks of moderate hydrophobicity. This encapsulin nanocompartment protein is formed by 60 subunits; monomers form pentamers which assemble to form shells. There are 12 pores where the pentamers meet as well as 3-fold axis channels and dimer channels; none are larger than 3-4 Angstroms in diameter. The N-terminus of the protein is inside the shell, the C-terminus is outside (He et al. 2016). The shell component is for a type 1 encapsulin nanocompartment. It assembles into proteinaceous icosahedral shells 24 nm in diameter in the presence and absence of its ferritin cargo protein. The center of cargo-loaded nanocompartments is loaded with iron. The empty encapsulin nanocompartment sequesters about 2200 Fe ions while the cargo-loaded nanocompartment can maximally sequester about 4150 Fe ions. It does not have detectable ferroxidase activity (He et al. 2016).
  Example: Encapsulin of Rhodospirillum rubrum
  Substrates: iron cation
  Protein: enc (Q2RVS0) - Type 1 encapsulin shell protein - Rhodospirillum rubrum (strain ATCC 11170 / ATH 1.1.1 / DSM 467 / LMG 4362 / NCIMB 8255 / S1) - Encapsulin nanocompartment

Together, these records describe The Bacterial/Archaeal Nanocompartment Encapsulin Shell Protein1 (BANC-SP1) Family (TC 1.S.6).